Pathway figure: Role of Ceramides in Nonalcoholic Fatty Liver Disease
Paper: Role of Ceramides in Nonalcoholic Fatty Liver Disease. Mangesh Pagadala, et al. Trends Endocrinol Metab. ;23(8):365-371. PMC3408814, F1

Caption: Myriocin is a specific inhibitor of SPT, the enzyme that catalyzes the rate-limiting step in the de novo pathway. Fumanisin B1 inhibits (dehydro)ceramide synthase and down regulates both de novo and salvage pathways. The major cellular antioxidant glutathione is known to inhibit both (dehydro)ceramide synthase and N-SMase, and reduce ceramide production through de novo and SMase pathways.
